ModelSEED biochemistry: compounds

MPIase (cpd33682): formula C29H42N3O26P2R2, charge -3; SMILES *C(=O)OC[C@@H](COP(=O)([O-])OP(=O)([O-])O[C@H]1O[C@H](CO)[C@@H](O[C@@H]2O[C@H](C(=O)[O-])[C@@H](O[C@H]3O[C@H](C)[C@H](NC(C)=O)[C@H](O)[C@H]3O)[C@H](O)[C@@H]2NC(C)=O)[C@H](O)[C@H]1NC(C)=O)OC(*)=O; synonyms ManNAcA-GlcNAc-Fuc4NAc-diphosphate diacylglycerol; N-acetyl-alpha-D-fucosyl-(1->4)-N-acetyl-beta-D-mannosaminouronyl-(1->4)-N-acetyl-alpha-D-glucosaminyl-diphosphate-diacylglycerol; membrane protein integrase; MetaCyc CPD-15878
a mature peptidoglycan with L,D cross-links (meso-diaminopimelate containing) (cpd33683): formula C71H106N13O39R3, charge -4; SMILES *O[C@@H]1O[C@H](CO)[C@@H](O[C@@H]2O[C@H](CO)[C@@H](O*)[C@H](O)[C@H]2NC(C)=O)[C@H](O[C@H](C)C(=O)N[C@@H](C)C(=O)N[C@H](CCC(=O)N[C@@H](CCC[C@@H](NC(=O)[C@H](CCC[C@@H]([NH3+])C(=O)[O-])NC(=O)CC[C@@H](NC(=O)[C@H](C)NC(=O)[C@@H](C)O[C@H]2[C@H](O[C@@H]3O[C@H](CO)[C@@H](O*)[C@H](O)[C@H]3NC(C)=O)C3COC(O3)[C@@H]2NC(C)=O)C(=O)[O-])C(=O)[O-])C(=O)N[C@H](C)C(=O)[O-])C(=O)[O-])[C@H]1NC(C)=O; MetaCyc CPD-17988; reaction: a nascent peptidoglycan with L,D cross links (meso-diaminopimelate containing) <=> H+ + Bactoprenyl diphosphate + a mature peptidoglycan with L,D cross-links (meso-diaminopimelate containing) (rxn47587)
L-arabino-1,4-lactone 5-phosphate (cpd33684): formula C5H7O8P, charge -2, mass 226.079; SMILES O=C1O[C@@H](COP(=O)([O-])[O-])[C@H](O)[C@H]1O; InChIKey BBDKIROTABXPPX-YVZJFKFKSA-L; synonyms L-arabinono-1,4-lactone-5-phosphate(2-); [(2S,3R,4R)-3,4-dihydroxy-5-oxooxolan-2-yl]methyl phosphate; MetaCyc CPD-21383; ChEBI 136753; reaction: H2O + L-arabino-1,4-lactone 5-phosphate => H+ + 5-phospho-L-arabinate (rxn43594)
6-[4-(4-bromobenzoyl)-3-fluorophenoxy]-N-methyl-N-(prop-2-en-1-yl)hexan-1-aminium (cpd33687): formula C23H28BrFNO2, charge 1, mass 449.382; SMILES C=CC[NH+](C)CCCCCCOc1ccc(C(=O)c2ccc(Br)cc2)c(F)c1; InChIKey CMYCCJYVZIMDFU-UHFFFAOYSA-O; synonyms Ro 48-8701; MetaCyc CPD-19610
4'-O, N-dimethylnorbelladine (cpd33688): formula C17H22NO3, charge 1, mass 287.358; SMILES COc1ccc(C[NH+](C)CCc2ccc(O)cc2)cc1O; InChIKey FHNYYRUKKWUYDN-UHFFFAOYSA-O; MetaCyc CPD-19450
7,4'-dimethylkaempferol (cpd33690): formula C17H13O6, charge -1, mass 314.294; SMILES COc1ccc(-c2oc3cc(OC)cc(O)c3c(=O)c2[O-])cc1; InChIKey KZBAXKKOXPLOBX-UHFFFAOYSA-M; synonyms kaempferol 7,4'-dimethyl ether; MetaCyc CPD-14951; reaction: S-Adenosyl-L-methionine + Kaempferide <=> S-Adenosyl-homocysteine + H+ + 7,4'-dimethylkaempferol (rxn47383)
NBDZ (cpd33691): formula C9H7N3O2, charge 0; SMILES [O-][N+]([O-])=c1ccc2ccccc2[nH+]n1; InChIKey CDWCBGGSXHYHHE-UHFFFAOYSA-O; synonyms 3-nitro-1H-1,2-benzodiazepine; nitrobenzodiazepine; MetaCyc CPD0-2576
2-aminopurine (cpd33693): formula C5H5N5, charge 0, mass 135.128; SMILES Nc1ncc2[nH]cnc2n1; InChIKey MWBWWFOAEOYUST-UHFFFAOYSA-N; synonyms 9H-purin-2-amine; MetaCyc CPD-15920
alpha-L-gulopyranose (cpd33694): formula C6H12O6, charge 0, mass 180.157; SMILES OC[C@@H]1O[C@@H](O)[C@@H](O)[C@@H](O)[C@@H]1O; InChIKey WQZGKKKJIJFFOK-BYIBVSMXSA-N; synonyms alpha-L-gulose; MetaCyc CPD-15624
sucrose 2-acetyl-3-lauroyl-3'-isovalerate (cpd33695): formula C31H54O14, charge 0, mass 650.759; SMILES CCCCCCCCCCCC(=O)O[C@H]1[C@H](O)[C@@H](CO)O[C@H](O[C@]2(CO)O[C@H](CO)[C@@H](O)[C@@H]2OC(=O)CC(C)C)[C@@H]1OC(C)=O; InChIKey KTEHADXDEGSDBJ-FJWRFGQKSA-N; synonyms 2-acetyl-3-lauroyl-3'-isovaleroyl-sucrose; sucrose 2-acetyl-3-lauroyl-3'-isovaleric acid; MetaCyc CPD-19617
beta-geranylfarnesene (cpd33697): formula C25H40, charge 0, mass 340.591; SMILES C=CC(=C)CC/C=C(\C)CC/C=C(\C)CC/C=C(\C)CCC=C(C)C; InChIKey ZAENFYLULMRPFH-ITTVFDGXSA-N; synonyms (6E,10E,14E)-7,11,15,19-tetramethyl-3-methylideneicosa-1,6,10,14,18-pentaene; MetaCyc CPD-20441; ChEBI 138226; reaction: pendp => PPi + beta-geranylfarnesene (rxn41781)
Asperlicin (cpd33699): formula C31H29N5O4, charge 0, mass 535.601; SMILES CC(C)C[C@@H]1N[C@H]2N(C1=O)c1ccccc1[C@@]2(O)C[C@@H]1NC(=O)c2ccccc2-n2c1nc1ccccc1c2=O; InChIKey MGMRIOLWEROPJY-FPACPZPDSA-N; MetaCyc CPD-17096
11-hydroxy-12-oxo-(9Z)-dodecenoate (cpd33700): formula C12H19O4, charge -1, mass 227.28; SMILES O=C([O-])CCCCCCC/C=C\C(=O)CO; InChIKey LAGFWHBVXGLSIF-VURMDHGXSA-M; synonyms 11-hydroxy-12-oxo-(9Z)-dodecenoic acid; 11-hydroxy-traumatin; MetaCyc CPD-19336
Glc-GalNAc-P-Glc-GalNAc-P-Gro-P-ManNAc-GlcNAc-PP-undecaprenol (cpd33701): formula C102H168N4O48P5, charge -5, mass 2373.316; SMILES CC(=O)N[C@@H]1[C@H](OC2[C@@H](CO)O[C@H](OP(=O)([O-])OP(=O)([O-])OC/C=C(/C)CC/C=C(/C)CC/C=C(/C)CC/C=C(/C)CC/C=C(/C)CC/C=C(/C)CC/C=C(/C)CC/C=C(/C)CC/C=C(\C)CC/C=C(\C)CCC=C(C)C)[C@H](NC(C)=O)[C@H]2O)O[C@H](CO)[C@@H](OP(=O)([O-])OC[C@H](O)COP(=O)([O-])O[C@@H]2O[C@H](CO)[C@H](O)[C@H](O[C@@H]3O[C@H](COP(=O)([O-])O[C@@H]4O[C@H](CO)[C@H](O)[C@H](O[C@@H]5O[C@H](CO)[C@@H](O)[C@H](O)[C@H]5O)[C@H]4NC(C)=O)[C@@H](O)[C@H](O)[C@H]3O)[C@H]2NC(C)=O)[C@@H]1O; InChIKey ALVUBZUFDVALLP-ROIUSTHESA-I; synonyms beta-D-glucosyl-(1->3)-(1-O-phosphoryl-N-acetyl-beta-D-galactosaminyl)-(1->6)-beta-D-glucosyl-(1->3)-(1-O-phosphoryl-N-acetyl-beta-D-galactosaminyl)-sn-glycerophospho-4-O-N-acetyl-beta-D-mannosaminyl-(1->4)-N-acetyl-alpha-D-glucosaminyl-diphospho-ditrans,octacis-undecaprenol; MetaCyc CPD-19343; reaction: UDP-glucose + (1-O-phosphoryl-N-acetyl-beta-D-galactosaminyl)-(1->6)-beta-D-glucosyl-(1->3)-(1-O-phosphoryl-N-acetyl-beta-D-galactosaminyl)-sn-glycerophospho-4-O-N-acetyl-beta-D-mannosaminyl-(1->4)-N-acetyl-alpha-D-glucosaminyl-diphospho-ditrans,octacis-undecaprenol <=> UDP + H+ + Glc-GalNAc-P-Glc-GalNAc-P-Gro-P-ManNAc-GlcNAc-PP-undecaprenol (rxn47750)
5-hydroxy-6-hydrothymine (cpd33705): formula C5H8N2O3, charge 0, mass 144.13; SMILES CC1(O)CNC(=O)NC1=O; InChIKey UIHWKXHRHOBLKQ-UHFFFAOYSA-N; MetaCyc CPD-18014
Mecetronium (cpd33707): formula C20H44N, charge 1, mass 298.574; SMILES CCCCCCCCCCCCCCCC[N+](C)(C)CC; InChIKey VCAVAURZPNANDQ-UHFFFAOYSA-N; synonyms cetyldimethlethylammonium; ethylhexadecyldimethylammonium; MetaCyc CPD-21342
(31R)-8,12-diethylbacteriochlorophyll e (cpd33708): formula C50H60MgN4O5, charge 0, mass 820.345; SMILES CCC1=C(C=O)C2=Cc3c([C@@H](C)O)c(C)c4[n]3[Mg]35<-[N]2=C1C=c1c(CC)c2c([n]13)=C(CC2=O)C1=[N]->5C(=C4C)[C@@H](C)[C@@H]1CCC(=O)OC/C=C(\C)CC/C=C(\C)CCC=C(C)C; MetaCyc CPD-18870; reaction: H+ + Farnesyldiphosphate + (31R)-8,12-diethylbacteriochlorophyllide e <=> PPi + (31R)-8,12-diethylbacteriochlorophyll e (rxn45074)
MIPC-2 (C24 (cpd33710): formula C54H105NO17P, charge -1, mass 1071.394; SMILES CCCCCCCCCCCCCCCCCCCCCCCC(=O)N[C@@H](COP(=O)([O-])O[C@@H]1[C@H](O)[C@H](O)[C@@H](O)[C@H](O)[C@H]1O[C@@H]1O[C@H](CO)[C@@H](O)[C@H](O)[C@@H]1O)[C@H](O)C(O)CCCCCCCCCCCCCC; InChIKey XALIYEYAGRETKK-YUUNQRIMSA-M; synonyms MIPC-B (C24); Man-beta1-2-Ins-1-P-Cer(t18:0/24:0); mannosylinositol phosphoceramide B (C24); mannosylinositol phosphorylceramide B (18:0/24:0); mannosylinositol phosphorylceramide B (C24); MetaCyc CPD-16390
5'-dehydrouridine (cpd33711): formula C9H10N2O6, charge 0, mass 242.188; SMILES O=C[C@H]1O[C@@H](n2ccc(=O)[nH]c2=O)[C@H](O)[C@@H]1O; InChIKey FCMSQGXJQIDTCO-XVFCMESISA-N; synonyms 1-(beta-D-ribo-pentodialdo-1,4-furanosyl)pyrimidine-2,4(1H,3H)-dione; 5'-deoxy-5'-uridylaldehyde; 5'-oxo-5'-deoxyuridine; uridine-5'-aldehyde; MetaCyc CPD-15245; ChEBI 86258; reaction: O2 + 2-Oxoglutarate + UMP => Phosphate + CO2 + Succinate + 5'-dehydrouridine (rxn47621)
ethyl 2-(2-nitrophenoxy)acetate (cpd33713): formula C10H11NO5, charge 0, mass 225.201; SMILES CCOC(=O)COc1ccccc1[N+](=O)[O-]; InChIKey ULWPSRBTOBHBKT-UHFFFAOYSA-N; MetaCyc CPD0-2498
GDP-alpha-D-altrose (cpd33715): formula C16H23N5O16P2, charge -2, mass 603.329; SMILES Nc1nc2c(ncn2[C@@H]2O[C@H](COP(=O)([O-])OP(=O)([O-])O[C@H]3O[C@H](CO)[C@@H](O)[C@@H](O)[C@@H]3O)[C@@H](O)[C@H]2O)c(=O)[nH]1; InChIKey MVMSCBBUIHUTGJ-AVOXIQDMSA-L; MetaCyc CPD-20461
5-amino-2,4,5-trioxopentanoate (cpd33716): formula C5H4NO5, charge -1, mass 158.09; SMILES NC(=O)C(=O)CC(=O)C(=O)[O-]; InChIKey AMHVRWYZYIMUFH-UHFFFAOYSA-M; synonyms 5-amino-2,4,5-trioxopentanoic acid; MetaCyc CPD-16804; reaction: H2O + 3,6-dihydroxypyridine-2,5-dione <=> 5-amino-2,4,5-trioxopentanoate (rxn46179)
9-beta-D-arabinofuranosylguanine (cpd33717): formula C10H13N5O5, charge 0, mass 283.243; SMILES Nc1nc2c(ncn2[C@@H]2O[C@H](CO)[C@@H](O)[C@@H]2O)c(=O)[nH]1; InChIKey NYHBQMYGNKIUIF-FJFJXFQQSA-N; MetaCyc CPD-15142
coelenterazine fcp (cpd33718): formula C25H24FN3O2, charge 0, mass 417.482; SMILES Oc1ccc(-c2cn3c(O)c(Cc4ccc(F)cc4)nc3c(CC3CCCC3)n2)cc1; InChIKey WJOLQGAMGUBOFS-UHFFFAOYSA-N; MetaCyc CPD-20228
1H-pyrrol-2-yl(carbonyl)-S-CoA (cpd33721): formula C26H35N8O17P3S, charge -4, mass 856.587; SMILES CC(C)(COP(=O)([O-])OP(=O)([O-])OC[C@H]1O[C@@H](n2cnc3c(N)ncnc32)[C@H](O)[C@@H]1OP(=O)([O-])[O-])[C@@H](O)C(=O)NCCC(=O)NCCSC(=O)c1ccc[nH]1; InChIKey AGVZEKVPTJUMGS-DJVIHCHSSA-J; MetaCyc CPD-20580
(2R,3S,4S,5R)-2,3,4,5-tetrahydroxy-5-(phosphonooxymethyl)cyclohexanone (cpd33722): formula C7H11O9P, charge -2, mass 270.132; SMILES O=C1C[C@@](O)(COP(=O)([O-])[O-])[C@@H](O)[C@H](O)[C@H]1O; InChIKey WBHJALJLPRKCBI-BNHYGAARSA-L; synonyms 5-epi-valiolone 7-phosphate; [(1R,2S,3S,4R)-1,2,3,4-tetrahydroxy-5-oxocyclohexyl]methyl phosphate; MetaCyc CPD-18024; ChEBI 87125; reaction: (2S,3S,4S,5R)-2,3,4,5-tetrahydroxy-5-(phosphooxymethyl)cyclohexanone <=> (2R,3S,4S,5R)-2,3,4,5-tetrahydroxy-5-(phosphonooxymethyl)cyclohexanone (rxn41135)
(E)-4-methyloct-3-enoate (cpd33726): formula C9H15O2, charge -1, mass 155.216; SMILES CCCC/C(C)=C/CC(=O)[O-]; InChIKey GRTXIEYPSMTXPB-SOFGYWHQSA-M; synonyms (3E)-4-methyloct-3-enoate; MetaCyc CPD-21092
(7Z)-10-methyl-hexadec-7-enoate (cpd33727): formula C17H31O2, charge -1, mass 267.431; SMILES CCCCCCC(C)C/C=C\CCCCCC(=O)[O-]; InChIKey OEOQZQDQDCPYDB-FLIBITNWSA-M; synonyms (7Z)-10-methyl-hexadecenoate; (7Z)-10-methyl-hexadecenoic acid; cis-7-10-methyl-hexadecenoic acid; MetaCyc CPD-18002
benzoyl-holothin (cpd33728): formula C12H8N2O2S2, charge 0, mass 276.327; SMILES O=C(Nc1c2sscc-2[nH]c1=O)c1ccccc1; InChIKey LFCZGONOEIKIEO-UHFFFAOYSA-N; MetaCyc CPD-17960; reaction: Benzoyl-CoA + 6-amino-4H-[1,2]dithiolo[4,3-b]pyrrol-5-one => CoA + benzoyl-holothin (rxn47091)
5-(thiophen-2-yl)-2H,3H,4H,6H,7H,7aH-cyclopenta[b]pyran-6-one (cpd33729): formula C12H12O2S, charge 0, mass 220.286; SMILES O=C1CC2OCCC=C2C1c1cccs1; InChIKey SVECXOBADAPXBG-UHFFFAOYSA-N; synonyms chrycorin; MetaCyc CPD-18000
(2-acetamidopropyl)phosphonate (cpd33730): formula C5H11NO4P, charge -1, mass 180.12; SMILES CC(=O)NCCCP(=O)([O-])O; InChIKey MFEBGTGDWTZQCJ-UHFFFAOYSA-M; MetaCyc CPD-19244; reaction: Acetyl-CoA + 3-APPn <=> CoA + H+ + (2-acetamidopropyl)phosphonate (rxn43654)
5-methoxy-6-methyl-benzimidazolyl methylcobamide (cpd33731): formula C63H91CoN13O15P, charge 0, mass 1360.394; SMILES COc1cc2c(cc1C)n1c[n+]2[Co-3]234([CH3])[N]5C6=C(C)C7=[N+]2C(=CC2=[N+]3C(=C(C)C3=[N+]4[C@@](C)([C@H]5[C@H](CC(N)=O)[C@@]6(C)CCC(=O)NC[C@@H](C)OP(=O)([O-])O[C@H]4[C@@H](O)[C@@H]1O[C@@H]4CO)[C@@](C)(CC(N)=O)[C@@H]3CCC(N)=O)[C@@](C)(CC(N)=O)[C@@H]2CCC(N)=O)C(C)(C)[C@@H]7CCC(N)=O; InChIKey JXOWPVNAGUZHGY-WGSTWQSBSA-L; synonyms Coalpha-[alpha-(5-methoxy-6-methyl-benzimidazolyl)]-Cobeta-methylcobamide; MetaCyc CPD-20879
brassicicene E (cpd33732): formula C23H34O7, charge 0, mass 422.517; SMILES COCC1(O)CC[C@@H]2/C1=C\[C@]1(O)C(=C(C(C)C)C(=O)[C@]1(C)OC(C)=O)CC(O)[C@@H]2C; InChIKey BXZRFNRVGCBGTM-AXOUVJFWSA-N; MetaCyc CPD-16834
5,10-methenyl-H4PteGlu3 (cpd33733): formula C30H32N9O12, charge -3, mass 710.636; SMILES Nc1nc2c(c(=O)[nH]1)N1C=[N+](c3ccc(C(=O)N[C@@H](CCC(=O)N[C@@H](CCC(=O)N[C@@H](CCC(=O)[O-])C(=O)[O-])C(=O)[O-])C(=O)[O-])cc3)C[C@H]1CN2; InChIKey DARSOJGVXCLIQG-XWSJACJDSA-K; synonyms 5,10-methenyl-THF tri-L-glutamate; 5,10-methenyltetrahydrofolate tri-L-glutamate; CH-THF tri-L-glutamate; N5-N10-CH-THF tri-L-glutamate; N5-N10-methenyltetrahydrofolate tri-L-glutamate; anhydroleucovorin tri-L-glutamate; methenyl-H4F tri-L-glutamate; methenyl-THF tri-L-glutamate; MetaCyc CPD-17112